# Citrate synthase, mitochondrial (Citrate synthase 3, CIT3, UniProt P43635)

Organism: Saccharomyces cerevisiae S288C
EC: 2.3.3.16
Copies in the complex: 2

## Reactions catalysed
Acetyl-CoA + Water + Oxalacetic acid => Citric acid + Coenzyme A